Curated chemical-gene interactions, Comparative Toxicogenomics Database
Organism: Paracentrotus lividus

The compound results in increased expression of mRNA:
- ABCB1, SHR2 (PMID 25127357)

Effects on cell and tissue processes:
- the compound results in decreased embryonic cleavage, in Embryonic Structures (PMID 25127357)
- Verapamil promotes the reaction [the compound results in decreased embryonic cleavage], in Embryonic Structures (PMID 25127357)
- verlukast promotes the reaction [the compound results in decreased embryonic cleavage], in Embryonic Structures (PMID 25127357)

Compound: bisphenol A (MeSH C006780)
